TMCO3
Organism: Homo sapiens
Identifier: Q6UWJ1
Protein name: Solute carrier family 9 member D1

Regulation collected from pathway and interaction resources:
MYC (Myc proto-oncogene protein) inhibits TMCO3 [SPIKE; PMID 17093053]
AR (Androgen receptor) regulates transcription of TMCO3 [HTRIdb; PMID 20610535]

Intercellular roles and location: cell surface, intracellular, plasma membrane transmembrane, transmembrane